Relationship between AR translocation and the AKT signaling pathway
Taxane resistance in castration-resistant prostate cancer: mechanisms and therapeutic strategies. Brandon Bumbaca, et al. Acta Pharm Sin B. 2018 Jul;8(4):518-529. PMC6089846, Figure 5

The relationship between AR translocation and the AKT signaling pathway. Taxanes can directly inhibit AR, but translocation can also be upregulated by increasing pAKT downstream signaling, possibly inducing resistance.

Text mining of the figure suggests these Homo sapiens genes: PTEN, AR, TSC2, TSC1, JUN, RHEB, FKBP5, MTOR
